NDUFB6: innate immunity interactions
Curated in InnateDB. Organism: Homo sapiens.

NDUFB6 interacts with NDUFS3 (physical association). anti tag coimmunoprecipitation, lymphocyte, chronic myeloid leukemia cell, PMID 18485875; affinity chromatography technology, PMID 18485875